Type: complex
Organism: Homo sapiens

Targets:
1. [this complex] up-regulates the quantity of UDP(3-) (small molecule) by chemical modification. PMID 34125364
2. [this complex] up-regulates the quantity of lactose (small molecule) by chemical modification. PMID 34125364
3. [this complex] down-regulates the quantity of UDP-D-galactose (small molecule) by chemical modification. PMID 34125364
4. [this complex] down-regulates the quantity of alpha-D-glucose 6-phosphate(2-) (small molecule) by chemical modification. PMID 34125364

Regulator: Lactose synthase complex
Identifier: SIGNOR-C629
Members: B4GALT1, LALBA